MNXR165119: isodomoic acid A isomerization

Reaction: 2 H(+) (MNXM1) + isodomoate A (MNXM57916) = domoic acid (MNXM737521)
Mass and charge balanced.
Compounds:
- H(+) (MNXM1; mnx:PROTON), H, charge 1, SMILES [H+]
- isodomoate A (MNXM57916; chebi:172367), C15H19NO6, charge -2, SMILES C/C(=C/C/C=C(\C)C(=O)[O-])[C@H]1C[NH2+][C@H](C(=O)[O-])[C@H]1CC(=O)[O-]
- domoic acid (MNXM737521; chebi:34727), C15H21NO6, charge 0, SMILES C/C(=C/C=C/[C@@H](C)C(=O)O)[C@H]1CN[C@H](C(=O)O)[C@H]1CC(=O)O
EC numbers: 5.3.3

The same reaction in each source database:
- MetaCyc RXN-20872 (isodomoic acid A isomerization): isodomoic acid A => domoic acid
